References for The Dusky-like (Dyl) Family (TC 8.A.226)
=======================================================

Zhang, Y., Q. Tan, M. Lin, C. Shen, L. Jin, and G. Li. (2023). Dusky-like Is Critical for Morphogenesis of the Cellular Protuberances and Formation of the Cuticle in. Biology (Basel) 12:.